Pathway: flavonoid biosynthesis
Organism: Betula pendula (European white birch) (Betula verrucosa)

Class: Secondary metabolite biosynthesis

Member: Chalcone synthase, gene CHS, UniProt P51075, EC 2.3.1.74
  (E)-4-coumaroyl-CoA + 3 malonyl-CoA + 3 H(+) = 2',4,4',6'-tetrahydroxychalcone + 3 CO2 + 4 CoA [RHEA:11128]
  Function: The primary product of this enzyme is 4,2',4',6'-tetrahydroxychalcone (also termed naringenin-chalcone or chalcone) which can under specific conditions spontaneously isomerize into naringenin.
